ZSCAN18 (zinc finger and SCAN domain containing 18)
Homo sapiens, HTRIdb

Content: experimentally verified transcription factor binding to human genes, grouped by technique and paper

Chromatin Immunoprecipitation, PMID 19340300 (1):
CDKN2A
